SynGO synapse annotation of AGO2
Organism: Homo sapiens
Type: Gene Ontology causal activity model
Rationale: "The ectopic expression of eGFP-Ago2WT together with tdTomato allowed us to compare the effects of NMDA application on Ago2 levels in spines versus dendrites. Similar to dendrites (Fig. 4A), we found that eGFP-Ago2 levels are also decreased in spines upon NMDA-R activation (Fig. 5, A and B). Interestingly, when comparing the turnover of eGFP-Ago2 in spines versus dendrites, we observed a greater decrease of Ago2 in spines compared with dendrites after NMDA-R stimulation (Fig. 5, C and D).". Experimental description: M&M: "pEGFP-Ago2WT was cloned by inserting human Ago2 from pcDNA3-myc-Ago2 (31) into the pEGFP-C2 vector (Clontech)."
Gene products: AGO2

Annotated activities:
1. activity of AGO2 [cell-based assay, confocal microscopy, over expression analysis: PMID 29735530]
   occurs in: postsynapse (part of glutamatergic synapse (part of hippocampal formation)) [PMID 29735530]